Reaction: H+ + NADPH + Nortropinone <-> NADP+ + Nortropine (SABIO-RK)

Cochlearia officinalis: tropinone reductase I (EC 1.1.1.206), TR (A7DY56). Source: The functional divergence of short-chain dehydrogenases involved in tropinone reduction (PMID 18221363).
  NADPH + H+ + Nortropinone => Nortropine + NADP+; rate law Michaelis-Menten; recombinant; pH 6.4, 30 °C; concentration(NADPH) 0.0002 M, concentration(unknown compound) 0.001 to 0.05 mg/ml, kcat/Km(Nortropinone) 8.9 M^-1 s^-1, concentration(Nortropinone) 1e-05 to 0.025 M, Km(Nortropinone) 0.002002 ± 0.000863 M, Vmax 5.9e-07 ± 6.4e-08 katal g^-1